serotonin degradation

Organisms with evidence: Rattus norvegicus, Homo sapiens
Source: MetaCyc

Identifier: PWY-6313
Pathway class: Hormone, Neurotransmitter, and Signaling Molecule Degradation
Expected taxonomic range: Metazoa
Key reactions: serotonin oxidase

Reactions in order:
1. serotonin + oxygen + H2O => 5-hydroxyindole acetaldehyde + ammonium + hydrogen peroxide (EC 1.4.3.4; RXN-10778)
   enzyme: serotonin oxidase [Rattus norvegicus], encoded by Maoa (P21396)
   enzyme: serotonin oxidase [Homo sapiens], encoded by MAOA (P21397); cofactors: FAD
2. 5-hydroxyindole thiazolidine carboxylate + H2O + H+ <=> 5-hydroxyindole acetaldehyde + L-cysteine (RXN-10779; spontaneous)
3. 5-hydroxyindole acetaldehyde + NADH + H+ => 5-hydroxytryptophol + NAD+ (EC 1.1.1.1; RXN-10781)
   enzyme: 5-hydroxyindole acetaldehyde reductase [Homo sapiens], encoded by ADH1B (P00325)
   follows step 1
4. 5-hydroxytryptophol + 3'-phosphoadenylyl-sulfate => adenosine 3',5'-bisphosphate + H+ + 5-hydroxytryptophol sulfate (EC 2.8.2.1; RXN-10782)
   enzyme: 5-hydroxytryptophol sulfotransferase [Homo sapiens], encoded by SULT1A2 (P50226)
5. UDP-α-D-glucuronate + 5-hydroxytryptophol => 5-hydroxytryptophol glucuronide + UDP + H+ (EC 2.4.1.17; RXN-10784)
   enzyme: 5-hydroxytryptophol UDP-glucuronosyltransferase, gene not recorded
   follows step 3
6. 5-hydroxyindole acetaldehyde + NAD+ + H2O => 5-hydroxyindole acetate + NADH + 2 H+ (EC 1.2.1.3; RXN-10780)
   enzyme: 5-hydroxyindole acetaldehyde dehydrogenase [Homo sapiens], encoded by ALDH2 (P05091)
   enzyme: 5-hydroxyindole acetaldehyde dehydrogenase [Homo sapiens], encoded by ALDH3A2 (P51648); located in peroxisomal membrane, endoplasmic reticulum
   follows step 1, 2
7. serotonin + 3'-phosphoadenylyl-sulfate => adenosine 3',5'-bisphosphate + serotonin O-sulfate + H+ (EC 2.8.2.1; RXN-10777)
   enzyme: serotonin sulfotransferase [Homo sapiens], encoded by SULT1A3 (P0DMM9)

Genes (7): Maoa, MAOA, ADH1B, SULT1A2, ALDH2, ALDH3A2, SULT1A3
